MNXR168871: acyl-[acyl-carrier-protein] 6-desaturase

Reaction: 2 oxidized [2Fe-2S]-[ferredoxin] + (6Z)-hexadecenoyl-[ACP] + 2 H2O = 2 reduced [2Fe-2S]-[ferredoxin] + hexadecanoyl-[ACP] + O2
Not balanced or not checked.
Compounds:
- oxidized [2Fe-2S]-[ferredoxin] (MNXM1089881; rheaG:10000)
- (6Z)-hexadecenoyl-[ACP] (MNXM1090323; rheaG:11556)
- H2O (WATER; mnx:WATER), H2O, charge 0, SMILES [H]O[H]
- reduced [2Fe-2S]-[ferredoxin] (MNXM1089882; rheaG:10001)
- hexadecanoyl-[ACP] (MNXM1091262; rheaG:9652)
- O2 (MNXM735438; chebi:15379), O2, charge 0, SMILES O=O
EC numbers: 1.14.19.26 (acyl-[acyl-carrier-protein] 6-desaturase)

The same reaction in each source database:
- Rhea 46416: hexadecanoyl-[ACP] + 2 reduced [2Fe-2S]-[ferredoxin] + O2 + 2 H(+) = (6Z)-hexadecenoyl-[ACP] + 2 oxidized [2Fe-2S]-[ferredoxin] + 2 H2O
